Canonical activation of the complement cascade
Emerging roles for complement in lung transplantation. Hrishikesh S. Kulkarni, et al. J Clin Invest. 2025 Oct 1;135(19). PMC12483610, F1

The complement cascade can be viewed as one that can be triggered by a series of proteases, causing it to assemble into convertases that cleave key proteins such as C3 and C5, thus amplifying the cascade and, ultimately, attacking the target. The cascade is triggered via the CP (primarily by antigen-antibody complexes) or the lectin pathway (by carbohydrates on surfaces binding to pattern recognition molecules such as mannose-binding lectin [MBL] or ficolins, and C2 and C4 cleavage by mannose-associated serine proteases [MASPs] or small MBL-associated proteins [sMAP]), to form an enzyme that cleaves C3, called the C3 convertase (C4bC2b). The alternative pathway can be initiated in the fluid phase by the conversion of C3 to C3(H2O), which binds to factor B, and in the presence of factor D, can generate C3b from C3. C3b binds to hydroxyl (-OH) or amine (-NH2) groups on carbohydrates or proteins on cellular surfaces via its thioester bond. Alternatively, C3b deposits directly on a surface and binds to factor B, which is then cleaved into Bb by factor D to form the (alternative pathway) C3 convertase, C3bBb. C3 convertases cleave C3 to C3a and C3b, facilitating the formation of a C5 convertase, which cleaves C5 to form C5a and C5b. C3a and C5a serve as anaphylatoxins, promoting vasodilation and chemotaxis by binding to their cognate receptors (C3aR, and C5aR1, although the role of C5aR2 continues to be clarified). C3b facilitates opsonophagocytosis and can also bind to factor B to amplify the alternative pathway. C5b binds to C6, C7, and C8 and subsequently C9 to form the membrane attack complex (MAC, C5b-9). At each step, a series of membrane regulators and fluid-phase regulators keep this system in check

Candidate Homo sapiens genes, from OCR of the figure and alias matching: C2, C1S, C4B, C3, C5, MASP1, MASP2
Candidate Mus musculus genes, from OCR of the figure and alias matching: C2, cir, C4b, C3, Masp1, Masp2, oh, ba
